Cell Envelope Biosynthesis in Escherichia coli O83:H1 str. NRG 857C
Subsystem of iNRG857_1313, a genome-scale metabolic model of Escherichia coli O83:H1 str. NRG 857C. It holds 132 reactions and 49 genes.

reaction | equation | compartment | EC | gene rule | PMID
3-oxoacyl-[acyl-carrier-protein] reductase (n-C4:0) | Acetoacetyl-ACP + H+ + NADPH <-> (3R)-3-Hydroxyacyl-[acyl-carrier protein] + NADP+ | cytosol | 1.1.1.100 | fabG [NRG857_05270] | -
3-hydroxyacyl-[acyl-carrier-protein] dehydratase (n-C4:0) | (3R)-3-Hydroxyacyl-[acyl-carrier protein] -> But-2-enoyl-[acyl-carrier protein] + H2O | cytosol | 4.2.1.58 | NRG857_04335 or fabZ [NRG857_00920] | -
Enoyl-[acyl-carrier-protein] reductase (NADH) (n-C4:0) | But-2-enoyl-[acyl-carrier protein] + H+ + NADH -> Butyryl-ACP (n-C4:0ACP) + NAD+ | cytosol | 2.3.1.- | NRG857_06625 | -
3-oxoacyl-[acyl-carrier-protein] synthase (n-C6:0) | Butyryl-ACP (n-C4:0ACP) + H+ + Malonyl-[acyl-carrier protein] -> 3-Oxohexanoyl-[acyl-carrier protein] + Acyl carrier protein + CO2 | cytosol | 2.3.1.86 | NRG857_05280 or NRG857_11765 | -
3-oxoacyl-[acyl-carrier-protein] reductase (n-C6:0) | 3-Oxohexanoyl-[acyl-carrier protein] + H+ + NADPH <-> (R)-3-Hydroxyhexanoyl-[acyl-carrier protein] + NADP+ | cytosol | 2.3.1.86, 2.3.1.-, 2.3.1.85, 1.1.1.100 | fabG [NRG857_05270] | -
3-hydroxyacyl-[acyl-carrier-protein] dehydratase (n-C6:0) | (R)-3-Hydroxyhexanoyl-[acyl-carrier protein] -> H2O + Trans-Hex-2-enoyl-[acyl-carrier protein] | cytosol | 2.3.1.85, 4.2.1.58, 2.3.1.86, 4.2.1.59, 2.3.1.- | NRG857_04335 or fabZ [NRG857_00920] | -
Enoyl-[acyl-carrier-protein] reductase (NADH) (n-C6:0) | H+ + NADH + Trans-Hex-2-enoyl-[acyl-carrier protein] -> Hexanoyl-ACP (n-C6:0ACP) + NAD+ | cytosol | 2.3.1.- | NRG857_06625 | -
3-oxoacyl-[acyl-carrier-protein] synthase (n-C8:0) | H+ + Hexanoyl-ACP (n-C6:0ACP) + Malonyl-[acyl-carrier protein] -> 3-Oxooctanoyl-[acyl-carrier protein] + Acyl carrier protein + CO2 | cytosol | 2.3.1.86 | NRG857_11765 or NRG857_05280 | -
3-oxoacyl-[acyl-carrier-protein] reductase (n-C8:0) | 3-Oxooctanoyl-[acyl-carrier protein] + H+ + NADPH <-> (R)-3-Hydroxyoctanoyl-[acyl-carrier protein] + NADP+ | cytosol | 2.3.1.86, 2.3.1.-, 2.3.1.85, 1.1.1.100 | fabG [NRG857_05270] | -
3-hydroxyacyl-[acyl-carrier-protein] dehydratase (n-C8:0) | (R)-3-Hydroxyoctanoyl-[acyl-carrier protein] -> H2O + Trans-Oct-2-enoyl-[acyl-carrier protein] | cytosol | 2.3.1.85, 4.2.1.58, 2.3.1.86, 4.2.1.61, 4.2.1.59, 2.3.1.- | NRG857_04335 or fabZ [NRG857_00920] | -
Enoyl-[acyl-carrier-protein] reductase (NADH) (n-C8:0) | H+ + NADH + Trans-Oct-2-enoyl-[acyl-carrier protein] -> NAD+ + Octanoyl-ACP (n-C8:0ACP) | cytosol | 2.3.1.- | NRG857_06625 | -
3-oxoacyl-[acyl-carrier-protein] synthase (n-C10:0) | H+ + Malonyl-[acyl-carrier protein] + Octanoyl-ACP (n-C8:0ACP) -> 3-Oxodecanoyl-[acyl-carrier protein] + Acyl carrier protein + CO2 | cytosol | 2.3.1.86 | NRG857_11765 or NRG857_05280 | -
3-oxoacyl-[acyl-carrier-protein] reductase (n-C10:0) | 3-Oxodecanoyl-[acyl-carrier protein] + H+ + NADPH <-> (R)-3-Hydroxydecanoyl-[acyl-carrier protein] + NADP+ | cytosol | 2.3.1.86, 2.3.1.-, 2.3.1.85, 1.1.1.100 | fabG [NRG857_05270] | -
3-hydroxyacyl-[acyl-carrier-protein] dehydratase (n-C10:0) | (R)-3-Hydroxydecanoyl-[acyl-carrier protein] -> H2O + Trans-Dec-2-enoyl-[acyl-carrier protein] | cytosol | 2.3.1.85, 4.2.1.58, 4.2.1.60, 2.3.1.86, 4.2.1.61, 4.2.1.59, 2.3.1.- | NRG857_04335 or fabZ [NRG857_00920] | -
Enoyl-[acyl-carrier-protein] reductase (NADH) (n-C10:0) | H+ + NADH + Trans-Dec-2-enoyl-[acyl-carrier protein] -> Decanoyl-ACP (n-C10:0ACP) + NAD+ | cytosol | 2.3.1.- | NRG857_06625 | -
3-oxoacyl-[acyl-carrier-protein] synthase (n-C12:0) | Decanoyl-ACP (n-C10:0ACP) + H+ + Malonyl-[acyl-carrier protein] -> 3-Oxododecanoyl-[acyl-carrier protein] + Acyl carrier protein + CO2 | cytosol | 2.3.1.86 | NRG857_05280 or NRG857_11765 | -
3-oxoacyl-[acyl-carrier-protein] reductase (n-C12:0) | 3-Oxododecanoyl-[acyl-carrier protein] + H+ + NADPH <-> (R)-3-Hydroxydodecanoyl-[acyl-carrier protein] + NADP+ | cytosol | 2.3.1.86, 2.3.1.-, 2.3.1.85, 1.1.1.100 | fabG [NRG857_05270] | -
3-hydroxyacyl-[acyl-carrier-protein] dehydratase (n-C12:0) | (R)-3-Hydroxydodecanoyl-[acyl-carrier protein] -> H2O + Trans-Dodec-2-enoyl-[acyl-carrier protein] | cytosol | 2.3.1.85, 4.2.1.58, 4.2.1.60, 2.3.1.86, 4.2.1.61, 4.2.1.59, 2.3.1.- | fabZ [NRG857_00920] or NRG857_04335 | -
Enoyl-[acyl-carrier-protein] reductase (NADH) (n-C12:0) | H+ + NADH + Trans-Dodec-2-enoyl-[acyl-carrier protein] -> Dodecanoyl-ACP (n-C12:0ACP) + NAD+ | cytosol | 2.3.1.- | NRG857_06625 | -
3-oxoacyl-[acyl-carrier-protein] synthase (n-C14:0) | Dodecanoyl-ACP (n-C12:0ACP) + H+ + Malonyl-[acyl-carrier protein] -> 3-Oxotetradecanoyl-[acyl-carrier protein] + Acyl carrier protein + CO2 | cytosol | 2.3.1.86 | NRG857_11765 or NRG857_05280 | -
3-oxoacyl-[acyl-carrier-protein] reductase (n-C14:0) | 3-Oxotetradecanoyl-[acyl-carrier protein] + H+ + NADPH <-> (R)-3-Hydroxytetradecanoyl-[acyl-carrier protein] + NADP+ | cytosol | 2.3.1.86, 2.3.1.-, 2.3.1.85, 1.1.1.100 | fabG [NRG857_05270] | -
3-hydroxyacyl-[acyl-carrier-protein] dehydratase (n-C14:0) | (R)-3-Hydroxytetradecanoyl-[acyl-carrier protein] -> H2O + Trans-Tetradec-2-enoyl-[acyl-carrier protein] | cytosol | 2.3.1.85, 2.3.1.86, 4.2.1.61, 4.2.1.59, 2.3.1.- | NRG857_04335 or fabZ [NRG857_00920] | -
Enoyl-[acyl-carrier-protein] reductase (NADH) (n-C14:0) | H+ + NADH + Trans-Tetradec-2-enoyl-[acyl-carrier protein] -> Myristoyl-ACP (n-C14:0ACP) + NAD+ | cytosol | 2.3.1.- | NRG857_06625 | -
3-oxoacyl-[acyl-carrier-protein] synthase (n-C16:0) | H+ + Malonyl-[acyl-carrier protein] + Myristoyl-ACP (n-C14:0ACP) -> 3-Oxohexadecanoyl-[acyl-carrier protein] + Acyl carrier protein + CO2 | cytosol | 2.3.1.86 | NRG857_11765 or NRG857_05280 | -
3-oxoacyl-[acyl-carrier-protein] reductase (n-C16:0) | 3-Oxohexadecanoyl-[acyl-carrier protein] + H+ + NADPH <-> R-3-hydroxypalmitoyl-[acyl-carrier protein] + NADP+ | cytosol | 2.3.1.86, 2.3.1.-, 2.3.1.85, 1.1.1.100 | fabG [NRG857_05270] | -
3-hydroxyacyl-[acyl-carrier-protein] dehydratase (n-C16:0) | R-3-hydroxypalmitoyl-[acyl-carrier protein] -> H2O + Trans-Hexadec-2-enoyl-[acyl-carrier protein] | cytosol | 2.3.1.85, 2.3.1.86, 4.2.1.61, 4.2.1.59, 2.3.1.- | NRG857_04335 or fabZ [NRG857_00920] | -
Enoyl-[acyl-carrier-protein] reductase (NADPH) (n-C16:0) | H+ + NADPH + Trans-Hexadec-2-enoyl-[acyl-carrier protein] -> NADP+ + Palmitoyl-ACP (n-C16:0ACP) | cytosol | 1.3.1.10 | NRG857_06625 | -
3-oxoacyl-[acyl-carrier-protein] synthase (n-C18:0) | H+ + Malonyl-[acyl-carrier protein] + Palmitoyl-ACP (n-C16:0ACP) -> 3-Oxooctadecanoyl-[acyl-carrier protein] + Acyl carrier protein + CO2 | cytosol | 2.3.1.41 | NRG857_05280 or NRG857_11765 | -
3-oxoacyl-[acyl-carrier-protein] reductase (n-C18:0) | 3-Oxooctadecanoyl-[acyl-carrier protein] + H+ + NADPH <-> (R)-3-Hydroxyoctadecanoyl-[acyl-carrier protein] + NADP+ | cytosol | 1.1.1.100 | fabG [NRG857_05270] | -
3-hydroxyacyl-[acyl-carrier-protein] dehydratase (n-C18:0) | (R)-3-Hydroxyoctadecanoyl-[acyl-carrier protein] -> H2O + Trans-octadec-2-enoyl-[acyl-carrier protein] | cytosol | 4.2.1.61, 4.2.1.-, 2.3.1.- | NRG857_04335 or fabZ [NRG857_00920] | -
Enoyl-[acyl-carrier-protein] reductase (NADH) (n-C18:0) | H+ + NADH + Trans-octadec-2-enoyl-[acyl-carrier protein] -> NAD+ + Octadecanoyl-ACP (n-C18:0ACP) | cytosol | 1.3.1.9 | NRG857_06625 | -
Enoyl-[acyl-carrier-protein] reductase (NADPH) (n-C18:0) | H+ + NADPH + Trans-octadec-2-enoyl-[acyl-carrier protein] -> NADP+ + Octadecanoyl-ACP (n-C18:0ACP) | cytosol | 1.3.1.10 | NRG857_06625 | -
Acyl-[acyl-carrier-protein] synthetase (n-C14:0) | Acyl carrier protein + ATP + Tetradecanoate (n-C14:0) -> AMP + Myristoyl-ACP (n-C14:0ACP) + Diphosphate | cytosol | 6.2.1.20 | NRG857_14010 and NRG857_05275 | -
Fatty-acyl-ACP hydrolase | H2O + Myristoyl-ACP (n-C14:0ACP) -> Acyl carrier protein + H+ + Tetradecanoate (n-C14:0) | cytosol | 3.1.2.14 | NRG857_01895 | -
Acyl-[acyl-carrier-protein] synthetase  (n-C14:1) | Acyl carrier protein + ATP + Tetradecenoate (n-C14:1) -> AMP + Diphosphate + Cis-tetradec-7-enoyl-[acyl-carrier protein] (n-C14:1) | cytosol | 6.2.1.20 | NRG857_14010 and NRG857_05275 | -
3-oxoacyl-[acyl-carrier-protein] synthase (n-C16:1) | H+ + Malonyl-[acyl-carrier protein] + Cis-tetradec-7-enoyl-[acyl-carrier protein] (n-C14:1) -> 3-oxo-cis-palm-9-eoyl-[acyl-carrier protein] + Acyl carrier protein + CO2 | cytosol | 2.3.1.41 | NRG857_11765 | -
3-oxoacyl-[acyl-carrier-protein] reductase (n-C16:1) | 3-oxo-cis-palm-9-eoyl-[acyl-carrier protein] + H+ + NADPH -> (R)-3-hydroxy-cis-palm-9-eoyl-[acyl-carrier protein] + NADP+ | cytosol | 1.1.1.100 | fabG [NRG857_05270] | -
3-hydroxyacyl-[acyl-carrier-protein] dehydratase (n-C16:1) | (R)-3-hydroxy-cis-palm-9-eoyl-[acyl-carrier protein] -> H2O + Trans-3-cis-9-palmitoleoyl-[acyl-carrier protein] | cytosol | 4.2.1.61 | fabZ [NRG857_00920] or NRG857_04335 | -
Enoyl-[acyl-carrier-protein] reductase (NADH) (n-C16:1) | H+ + NADH + Trans-3-cis-9-palmitoleoyl-[acyl-carrier protein] -> Cis-hexadec-9-enoyl-[acyl-carrier protein] (n-C16:1) + NAD+ | cytosol | 1.3.1.9 | NRG857_06625 | -
3-oxoacyl-[acyl-carrier-protein] synthase (n-C18:1) | H+ + Cis-hexadec-9-enoyl-[acyl-carrier protein] (n-C16:1) + Malonyl-[acyl-carrier protein] -> 3-oxo-cis-vacc-11-enoyl-[acyl-carrier protein] + Acyl carrier protein + CO2 | cytosol | 2.3.1.179 | NRG857_05280 | -
3-oxoacyl-[acyl-carrier-protein] reductase (n-C18:1) | 3-oxo-cis-vacc-11-enoyl-[acyl-carrier protein] + H+ + NADPH -> (R)-3-hydroxy-cis-vacc-11-enoyl-[acyl-carrier protein] + NADP+ | cytosol | 1.1.1.100 | fabG [NRG857_05270] | -
3-hydroxyacyl-[acyl-carrier-protein] dehydratase (n-C18:1) | (R)-3-hydroxy-cis-vacc-11-enoyl-[acyl-carrier protein] -> H2O + Trans-3-cis-11-vacceoyl-[acyl-carrier protein] | cytosol | 4.2.1.61 | NRG857_04335 or fabZ [NRG857_00920] | -
Enoyl-[acyl-carrier-protein] reductase (NADH) (n-C18:1) | H+ + NADH + Trans-3-cis-11-vacceoyl-[acyl-carrier protein] -> NAD+ + Cis-octadec-11-enoyl-[acyl-carrier protein] (n-C18:1) | cytosol | 1.3.1.9 | NRG857_06625 | -
Enoyl-[acyl-carrier-protein] reductase (NADPH) (n-C18:1) | H+ + NADPH + Trans-3-cis-11-vacceoyl-[acyl-carrier protein] -> NADP+ + Cis-octadec-11-enoyl-[acyl-carrier protein] (n-C18:1) | cytosol | 1.3.1.10 | NRG857_06625 | -
Acyl-[acyl-carrier-protein] synthetase  (n-C16:0) | Acyl carrier protein + ATP + Hexadecanoate (n-C16:0) -> AMP + Palmitoyl-ACP (n-C16:0ACP) + Diphosphate | cytosol | 6.2.1.20 | NRG857_14010 and NRG857_05275 | -
Fatty-acyl-ACP hydrolase | H2O + Palmitoyl-ACP (n-C16:0ACP) -> Acyl carrier protein + H+ + Hexadecanoate (n-C16:0) | cytosol | 3.1.2.14 | NRG857_01895 | -
Acyl-[acyl-carrier-protein] synthetase  (n-C16:1) | Acyl carrier protein + ATP + Hexadecenoate (n-C16:1) -> AMP + Cis-hexadec-9-enoyl-[acyl-carrier protein] (n-C16:1) + Diphosphate | cytosol | - | NRG857_14010 and NRG857_05275 | -
Fatty-acyl-ACP hydrolase | H2O + Cis-hexadec-9-enoyl-[acyl-carrier protein] (n-C16:1) -> Acyl carrier protein + H+ + Hexadecenoate (n-C16:1) | cytosol | 3.1.2.14 | NRG857_01895 | -
Acyl-[acyl-carrier-protein] synthetase  (n-C18:1) | Acyl carrier protein + ATP + Octadecenoate (n-C18:1) -> AMP + Cis-octadec-11-enoyl-[acyl-carrier protein] (n-C18:1) + Diphosphate | cytosol | - | NRG857_14010 and NRG857_05275 | -
Acyl-[acyl-carrier-protein] synthetase  (n-C18:0) | Acyl carrier protein + ATP + Octadecanoate (n-C18:0) -> AMP + Octadecanoyl-ACP (n-C18:0ACP) + Diphosphate | cytosol | 6.2.1.20 | NRG857_14010 and NRG857_05275 | -
Acyl-[acyl-carrier-protein] synthetase  (n-C12:0) | Acyl carrier protein + ATP + Dodecanoate (n-C12:0) -> AMP + Dodecanoyl-ACP (n-C12:0ACP) + Diphosphate | cytosol | 6.2.1. | NRG857_14010 and NRG857_05275 | -
Fatty-acyl-ACP hydrolase | Dodecanoyl-ACP (n-C12:0ACP) + H2O -> Acyl carrier protein + Dodecanoate (n-C12:0) + H+ | cytosol | 3.1.2.21 | NRG857_01895 | -
Acyl-[acyl-carrier-protein] synthetase  (n-C10:0) | Acyl carrier protein + ATP + Decanoate (n-C10:0) -> AMP + Decanoyl-ACP (n-C10:0ACP) + Diphosphate | cytosol | 6.2.1.20 | NRG857_14010 and NRG857_05275 | -
Fatty-acyl-ACP hydrolase | Decanoyl-ACP (n-C10:0ACP) + H2O -> Acyl carrier protein + Decanoate (n-C10:0) + H+ | cytosol | 3.1.2.21 | NRG857_01895 | -
Acyl-[acyl-carrier-protein] synthetase  (n-C8:0) | Acyl carrier protein + ATP + Octanoate (n-C8:0) -> AMP + Octanoyl-ACP (n-C8:0ACP) + Diphosphate | cytosol | 6.2.1. | NRG857_14010 and NRG857_05275 | -
Fatty-acyl-ACP hydrolase | H2O + Octanoyl-ACP (n-C8:0ACP) -> Acyl carrier protein + H+ + Octanoate (n-C8:0) | cytosol | 3.1.2.21 | NRG857_01895 | -
Enoyl-[acyl-carrier-protein] reductase (NADPH) (n-C16:1) | H+ + NADPH + Trans-3-cis-9-palmitoleoyl-[acyl-carrier protein] -> Cis-hexadec-9-enoyl-[acyl-carrier protein] (n-C16:1) + NADP+ | cytosol | 1.3.1.10 | NRG857_06625 | -
Fatty-acyl-ACP hydrolase | H2O + Cis-tetradec-7-enoyl-[acyl-carrier protein] (n-C14:1) -> Acyl carrier protein + H+ + Tetradecenoate (n-C14:1) | cytosol | 3.1.2.14 | NRG857_01895 | -
Enoyl-[acyl-carrier-protein] reductase (NADH) (n-C16:0) | H+ + NADH + Trans-Hexadec-2-enoyl-[acyl-carrier protein] -> NAD+ + Palmitoyl-ACP (n-C16:0ACP) | cytosol | 1.3.1.9 | NRG857_06625 | -
Enoyl-[acyl-carrier-protein] reductase (NADPH) (n-C14:0) | H+ + NADPH + Trans-Tetradec-2-enoyl-[acyl-carrier protein] -> Myristoyl-ACP (n-C14:0ACP) + NADP+ | cytosol | 2.3.1.86 | NRG857_06625 | -
Enoyl-[acyl-carrier-protein] reductase (NADPH) (n-C12:0) | H+ + NADPH + Trans-Dodec-2-enoyl-[acyl-carrier protein] -> Dodecanoyl-ACP (n-C12:0ACP) + NADP+ | cytosol | 2.3.1.86 | NRG857_06625 | -
Enoyl-[acyl-carrier-protein] reductase (NADPH) (n-C10:0) | H+ + NADPH + Trans-Dec-2-enoyl-[acyl-carrier protein] -> Decanoyl-ACP (n-C10:0ACP) + NADP+ | cytosol | 2.3.1.86 | NRG857_06625 | -
Trans-2-decenoyl-ACP isomerase | Trans-Dec-2-enoyl-[acyl-carrier protein] <-> Cis-dec-3-enoyl-[acyl-carrier protein] (n-C10:1) | cytosol | - | NRG857_04335 | -
3-oxoacyl-[acyl-carrier-protein] synthase (n-C12:1) | Cis-dec-3-enoyl-[acyl-carrier protein] (n-C10:1) + H+ + Malonyl-[acyl-carrier protein] -> 3-oxo-cis-dodec-5-enoyl-[acyl-carrier protein] + Acyl carrier protein + CO2 | cytosol | 2.3.1.41 | NRG857_11765 | -
3-oxoacyl-[acyl-carrier-protein] reductase (n-C12:1) | 3-oxo-cis-dodec-5-enoyl-[acyl-carrier protein] + H+ + NADPH -> (R)-3-hydroxy-cis-dodec-5-enoyl-[acyl-carrier protein] + NADP+ | cytosol | 1.1.1.100 | fabG [NRG857_05270] | -
3-hydroxyacyl-[acyl-carrier-protein] dehydratase (n-C12:1) | (R)-3-hydroxy-cis-dodec-5-enoyl-[acyl-carrier protein] -> H2O + Trans-3-cis-5-dodecenoyl-[acyl-carrier protein] | cytosol | 4.2.1.61 | fabZ [NRG857_00920] or NRG857_04335 | -
Enoyl-[acyl-carrier-protein] reductase (NADH) (n-C12:1) | H+ + NADH + Trans-3-cis-5-dodecenoyl-[acyl-carrier protein] -> Cis-dodec-5-enoyl-[acyl-carrier protein] (n-C12:1) + NAD+ | cytosol | 1.3.1.9 | NRG857_06625 | -
3-oxoacyl-[acyl-carrier-protein] synthase (n-C14:1) | Cis-dodec-5-enoyl-[acyl-carrier protein] (n-C12:1) + H+ + Malonyl-[acyl-carrier protein] -> 3-oxo-cis-myristol-7-eoyl-[acyl-carrier protein] + Acyl carrier protein + CO2 | cytosol | 2.3.1.41 | NRG857_11765 | -
3-oxoacyl-[acyl-carrier-protein] reductase (n-C14:1) | 3-oxo-cis-myristol-7-eoyl-[acyl-carrier protein] + H+ + NADPH -> (R)-3-hydroxy-cis-myristol-7-eoyl-[acyl-carrier protein] + NADP+ | cytosol | 1.1.1.100 | fabG [NRG857_05270] | -
3-hydroxyacyl-[acyl-carrier-protein] dehydratase (n-C14:1) | (R)-3-hydroxy-cis-myristol-7-eoyl-[acyl-carrier protein] -> H2O + Trans-3-cis-7-myristoleoyl-[acyl-carrier protein] | cytosol | 4.2.1.61 | NRG857_04335 or fabZ [NRG857_00920] | -
Enoyl-[acyl-carrier-protein] reductase (NADH) (n-C14:1) | H+ + NADH + Trans-3-cis-7-myristoleoyl-[acyl-carrier protein] -> NAD+ + Cis-tetradec-7-enoyl-[acyl-carrier protein] (n-C14:1) | cytosol | 1.3.1.9 | NRG857_06625 | -
Enoyl-[acyl-carrier-protein] reductase (NADPH) (n-C14:1) | H+ + NADPH + Trans-3-cis-7-myristoleoyl-[acyl-carrier protein] -> NADP+ + Cis-tetradec-7-enoyl-[acyl-carrier protein] (n-C14:1) | cytosol | 1.3.1.10 | NRG857_06625 | -
Enoyl-[acyl-carrier-protein] reductase (NADPH) (n-C12:1) | H+ + NADPH + Trans-3-cis-5-dodecenoyl-[acyl-carrier protein] -> Cis-dodec-5-enoyl-[acyl-carrier protein] (n-C12:1) + NADP+ | cytosol | 1.3.1.10 | NRG857_06625 | -
Enoyl-[acyl-carrier-protein] reductase (NADPH) (n-C8:0) | H+ + NADPH + Trans-Oct-2-enoyl-[acyl-carrier protein] -> NADP+ + Octanoyl-ACP (n-C8:0ACP) | cytosol | 2.3.1.86 | NRG857_06625 | -
Enoyl-[acyl-carrier-protein] reductase (NADPH) (n-C6:0) | H+ + NADPH + Trans-Hex-2-enoyl-[acyl-carrier protein] -> Hexanoyl-ACP (n-C6:0ACP) + NADP+ | cytosol | 2.3.1.86 | NRG857_06625 | -
Enoyl-[acyl-carrier-protein] reductase (NADPH) (n-C4:0) | But-2-enoyl-[acyl-carrier protein] + H+ + NADPH -> Butyryl-ACP (n-C4:0ACP) + NADP+ | cytosol | 2.3.1.86 | NRG857_06625 | -
D-alanine-D-alanine ligase (reversible) | 2 D-Alanine + ATP <-> ADP + D-Alanyl-D-alanine + H+ + Phosphate | cytosol | 6.3.2.4 | ddl2 [NRG857_01775] or ddl1 [NRG857_00470] | -
UDP-N-acetylmuramoyl-L-alanyl-D-glutamyl-meso-2,6-diaminopimeloyl-D-alanyl-D-alanine synthetase | D-Alanyl-D-alanine + ATP + UDP-N-acetylmuramoyl-L-alanyl-D-gamma-glutamyl-meso-2,6-diaminopimelate -> ADP + H+ + Phosphate + UDP-N-acetylmuramoyl-L-alanyl-D-glutamyl-meso-2,6-diaminopimeloyl-D-alanyl-D-alanine | cytosol | 6.3.2.10 | murF [NRG857_00440] | -
Phospho-N-acetylmuramoyl-pentapeptide-transferase (meso-2,6-diaminopimelate) | Undecaprenyl phosphate + UDP-N-acetylmuramoyl-L-alanyl-D-glutamyl-meso-2,6-diaminopimeloyl-D-alanyl-D-alanine -> Undecaprenyl-diphospho-N-acetylmuramoyl-L-alanyl-D-glutamyl-meso-2,6-diaminopimeloyl-D-alanyl-D-alanine + UMP | cytosol | 2.7.8.13 | mraY [NRG857_00445] | -
UDP-N-acetylglucosamine-N-acetylmuramyl-(pentapeptide)pyrophosphoryl-undecaprenol N-acetylglucosamine transferase | UDP-N-acetyl-D-glucosamine + Undecaprenyl-diphospho-N-acetylmuramoyl-L-alanyl-D-glutamyl-meso-2,6-diaminopimeloyl-D-alanyl-D-alanine -> H+ + Undecaprenyl-diphospho-N-acetylmuramoyl-(N-acetylglucosamine)-L-ala-D-glu-meso-2,6-diaminopimeloyl-D-ala-D-ala + UDP | cytosol | 2.4.1.227 | murG [NRG857_00460] | -
Ethanolamine ammonia-lyase | Ethanolamine -> Acetaldehyde + Ammonium | cytosol | 4.3.1.7 | NRG857_12220 and NRG857_12225 | -
Fatty-acid-CoA ligase (decanoate transport via vectoral Co-A coupling) | ATP [cytosol] + CoA [cytosol] + Decanoate (n-C10:0) [periplasm] + H+ [periplasm] -> AMP [cytosol] + Decanoyl-CoA (n-C10:0CoA) [cytosol] + H+ [cytosol] + Diphosphate [cytosol] | several | - | NRG857_09025 or NRG857_08525 | -
Fatty-acid-CoA thioesterase (decanoate) | Decanoyl-CoA (n-C10:0CoA) + H2O -> CoA + Decanoate (n-C10:0) + H+ | cytosol | 3.1.2.2 | NRG857_02140 | -
Fatty-acid-CoA ligase (dodecanoate transport via vectoral Co-A coupling) | ATP [cytosol] + CoA [cytosol] + Dodecanoate (n-C12:0) [periplasm] + H+ [periplasm] -> AMP [cytosol] + Dodecanoyl-CoA (n-C12:0CoA) [cytosol] + H+ [cytosol] + Diphosphate [cytosol] | several | - | NRG857_08525 or NRG857_09025 | -
Fatty-acid-CoA thioesterase (dodecanoate) | Dodecanoyl-CoA (n-C12:0CoA) + H2O -> CoA + Dodecanoate (n-C12:0) + H+ | cytosol | 3.1.2.2 | NRG857_02140 | -
Fatty-acid-CoA ligase (tetradecanoate transport via vectoral Co-A coupling) | ATP [cytosol] + CoA [cytosol] + H+ [periplasm] + Tetradecanoate (n-C14:0) [periplasm] -> AMP [cytosol] + H+ [cytosol] + Diphosphate [cytosol] + Tetradecanoyl-CoA (n-C14:0CoA) [cytosol] | several | - | NRG857_08525 or NRG857_09025 | -
Fatty-acid-CoA thioesterase (tetradecanoate) | H2O + Tetradecanoyl-CoA (n-C14:0CoA) -> CoA + H+ + Tetradecanoate (n-C14:0) | cytosol | 3.1.2.2 | NRG857_02140 | -
Glucosamine-1-phosphate N-acetyltransferase | Acetyl-CoA + D-Glucosamine 1-phosphate -> N-Acetyl-D-glucosamine 1-phosphate + CoA + H+ | cytosol | 2.3.1.4, 2.3.1.157 | glmU [NRG857_18575] | -
UDP-N-acetylglucosamine diphosphorylase | N-Acetyl-D-glucosamine 1-phosphate + H+ + UTP -> Diphosphate + UDP-N-acetyl-D-glucosamine | cytosol | 2.7.7.23 | glmU [NRG857_18575] | -
UDP-N-acetylglucosamine:undecaprenylphosphate N-acetylglucosamine -1-phosphate transferase | UDP-N-acetyl-D-glucosamine + Undecaprenyl phosphate -> UMP + Undecaprenyl diphospho N-acetyl-glucosamine | cytosol | - | NRG857_18795 | -
UDP-N-acetyl-D-mannosaminuronic acid transferase | UDP-N-acetyl-D-mannosaminouronate + Undecaprenyl diphospho N-acetyl-glucosamine -> H+ + UDP + Undecaprenyl-diphospho-N-acetylglucosamine-N-acetylmannosaminuronate | cytosol | 2.4.1.180 | NRG857_18850 | -
DTDP-N-4-acetamido-4,6-dideoxy-D-galactose transferase | DTDP-4-acetamido-4,6-dideoxy-D-galactose + Undecaprenyl-diphospho-N-acetylglucosamine-N-acetylmannosaminuronate -> DTDP + H+ + Undecaprenyl-diphospho N-acetylglucosamine-N-acetylmannosaminuronate-N-acetamido-4,6-dideoxy-D-galactose | cytosol | 2.4.1.325 | NRG857_18840 | -
UDP-N-acetylglucosamine 2-epimerase | UDP-N-acetyl-D-glucosamine <-> UDP-N-acetyl-D-mannosamine | cytosol | 5.1.3.14 | NRG857_18805 | -
UDP-N-acetyl-D-mannosamine oxidoreductase | H2O + 2 NAD+ + UDP-N-acetyl-D-mannosamine -> 3 H+ + 2 NADH + UDP-N-acetyl-D-mannosaminouronate | cytosol | 1.1.1.336 | wecC [NRG857_18810] | -
UDP-N-acetylglucosamine 1-carboxyvinyltransferase | Phosphoenolpyruvate + UDP-N-acetyl-D-glucosamine -> Phosphate + UDP-N-acetyl-3-O-(1-carboxyvinyl)-D-glucosamine | cytosol | 2.5.1.7 | NRG857_15815 | -
UDP-N-acetylenolpyruvoylglucosamine reductase | H+ + NADPH + UDP-N-acetyl-3-O-(1-carboxyvinyl)-D-glucosamine -> NADP+ + UDP-N-acetylmuramate | cytosol | 1.3.1.98 | murB [NRG857_19845] | -
UDP-N-acetylmuramoyl-L-alanine synthetase | L-Alanine + ATP + UDP-N-acetylmuramate -> ADP + H+ + Phosphate + UDP-N-acetylmuramoyl-L-alanine | cytosol | 6.3.2.8 | murC [NRG857_00465] | -
UDP-N-acetylmuramoyl-L-alanyl-D-glutamate synthetase | ATP + D-Glutamate + UDP-N-acetylmuramoyl-L-alanine -> ADP + H+ + Phosphate + UDP-N-acetylmuramoyl-L-alanyl-D-glutamate | cytosol | 6.3.2.9 | murD [NRG857_00450] | -
UDP-N-acetylmuramoyl-L-alanyl-D-glutamyl-meso-2,6-diaminopimelate synthetase | Meso-2,6-Diaminoheptanedioate + ATP + UDP-N-acetylmuramoyl-L-alanyl-D-glutamate -> ADP + H+ + Phosphate + UDP-N-acetylmuramoyl-L-alanyl-D-gamma-glutamyl-meso-2,6-diaminopimelate | cytosol | 6.3.2.13 | murE [NRG857_00435] | -
Glucose-1-phosphate thymidylyltransferase | DTTP + D-Glucose 1-phosphate + H+ -> DTDPglucose + Diphosphate | cytosol | 2.7.7.24 | NRG857_18820 | -
DTDPglucose 4,6-dehydratase | DTDPglucose -> DTDP-4-dehydro-6-deoxy-D-glucose + H2O | cytosol | 4.2.1.46 | NRG857_18815 | -
DTDP-4-amino-4,6-dideoxy-D-glucose transaminase | DTDP-4-dehydro-6-deoxy-D-glucose + L-Glutamate -> 2-Oxoglutarate + DTDP-4-amino-4,6-dideoxy-D-galactose | cytosol | 2.6.1.59 | NRG857_18830 | -
DTDP-4-amino-4,6-dideoxy-D-glucose acetyltransferase | Acetyl-CoA + DTDP-4-amino-4,6-dideoxy-D-galactose -> CoA + DTDP-4-acetamido-4,6-dideoxy-D-galactose + H+ | cytosol | 2.3.1.210 | NRG857_18825 | -
Fatty-acid-CoA ligase (tetradecenoate transport via vectoral Co-A coupling) | ATP [cytosol] + CoA [cytosol] + H+ [periplasm] + Tetradecenoate (n-C14:1) [periplasm] -> AMP [cytosol] + H+ [cytosol] + Diphosphate [cytosol] + Tetradecenoyl-CoA (n-C14:1CoA) [cytosol] | several | - | NRG857_08525 or NRG857_09025 | -
Fatty-acid-CoA thioesterase (tetradecenoate) | H2O + Tetradecenoyl-CoA (n-C14:1CoA) -> CoA + H+ + Tetradecenoate (n-C14:1) | cytosol | - | NRG857_02140 | -
Fatty-acid-CoA ligase (hexadecanoate transport via vectoral Co-A coupling) | ATP [cytosol] + CoA [cytosol] + H+ [periplasm] + Hexadecanoate (n-C16:0) [periplasm] -> AMP [cytosol] + H+ [cytosol] + Palmitoyl-CoA (n-C16:0CoA) [cytosol] + Diphosphate [cytosol] | several | - | NRG857_08525 or NRG857_09025 | -
Fatty-acid-CoA thioesterase (hexadecanoate) | H2O + Palmitoyl-CoA (n-C16:0CoA) -> CoA + H+ + Hexadecanoate (n-C16:0) | cytosol | 3.1.2.22, 3.1.2.2 | NRG857_02140 | -
Fatty-acid-CoA ligase (hexadecenoate transport via vectoral Co-A coupling) | ATP [cytosol] + CoA [cytosol] + H+ [periplasm] + Hexadecenoate (n-C16:1) [periplasm] -> AMP [cytosol] + H+ [cytosol] + Hexadecenoyl-CoA (n-C16:1CoA) [cytosol] + Diphosphate [cytosol] | several | - | NRG857_09025 or NRG857_08525 | -
Fatty-acid-CoA thioesterase (hexadecenoate) | H2O + Hexadecenoyl-CoA (n-C16:1CoA) -> CoA + H+ + Hexadecenoate (n-C16:1) | cytosol | - | NRG857_02140 | -
Fatty-acid-CoA ligase (octadecanoate transport via vectoral Co-A coupling) | ATP [cytosol] + CoA [cytosol] + H+ [periplasm] + Octadecanoate (n-C18:0) [periplasm] -> AMP [cytosol] + H+ [cytosol] + Diphosphate [cytosol] + Stearoyl-CoA (n-C18:0CoA) [cytosol] | several | - | NRG857_08525 or NRG857_09025 | -
Fatty-acid-CoA thioesterase (octadecanoate) | H2O + Stearoyl-CoA (n-C18:0CoA) -> CoA + H+ + Octadecanoate (n-C18:0) | cytosol | 3.1.2.2 | NRG857_02140 | -
Fatty-acid-CoA ligase (octadecenoate transport via vectoral Co-A coupling) | ATP [cytosol] + CoA [cytosol] + H+ [periplasm] + Octadecenoate (n-C18:1) [periplasm] -> AMP [cytosol] + H+ [cytosol] + Octadecenoyl-CoA (n-C18:1CoA) [cytosol] + Diphosphate [cytosol] | several | - | NRG857_09025 or NRG857_08525 | -
Fatty-acid-CoA thioesterase (octadecenoate) | H2O + Octadecenoyl-CoA (n-C18:1CoA) -> CoA + H+ + Octadecenoate (n-C18:1) | cytosol | - | NRG857_02140 | -
Fatty-acid-CoA ligase (hexanoate transport via vectoral Co-A coupling) | ATP [cytosol] + CoA [cytosol] + H+ [periplasm] + Hexanoate (n-C6:0) [periplasm] -> AMP [cytosol] + H+ [cytosol] + Hexanoyl-CoA (n-C6:0CoA) [cytosol] + Diphosphate [cytosol] | several | - | NRG857_09025 or NRG857_08525 | -
Fatty-acid-CoA thioesterase (hexanoate) | H2O + Hexanoyl-CoA (n-C6:0CoA) -> CoA + H+ + Hexanoate (n-C6:0) | cytosol | - | NRG857_02140 | -
Fatty-acid-CoA ligase (octanoate transport via vectoral Co-A coupling) | ATP [cytosol] + CoA [cytosol] + H+ [periplasm] + Octanoate (n-C8:0) [periplasm] -> AMP [cytosol] + H+ [cytosol] + Octanoyl-CoA (n-C8:0CoA) [cytosol] + Diphosphate [cytosol] | several | - | NRG857_09025 or NRG857_08525 | -
Fatty-acid-CoA thioesterase (octanoate) | H2O + Octanoyl-CoA (n-C8:0CoA) -> CoA + H+ + Octanoate (n-C8:0) | cytosol | - | NRG857_02140 | -
UTP-glucose-1-phosphate uridylyltransferase (irreversible) | D-Glucose 1-phosphate + H+ + UTP -> Diphosphate + UDPglucose | cytosol | 2.7.7.9, 2.7.7.64 | NRG857_06350 | -
UDPglucose 6-dehydrogenase | H2O + 2 NAD+ + UDPglucose -> 3 H+ + 2 NADH + UDP-D-glucuronate | cytosol | 1.1.1.22 | NRG857_10340 | -
Glutamine-fructose-6-phosphate transaminase | D-Fructose 6-phosphate + L-Glutamine -> D-Glucosamine 6-phosphate + L-Glutamate | cytosol | 2.6.1.16 | NRG857_18570 | -
Phosphoglucosamine mutase | D-Glucosamine 1-phosphate <-> D-Glucosamine 6-phosphate | cytosol | 5.4.2.10 | glmM [NRG857_15750] | -
Glutamate racemase | D-Glutamate <-> L-Glutamate | cytosol | 5.1.1.3 | NRG857_19840 | -
Myo-inositol 1-phosphatase | H2O + 1D-myo-Inositol 1-phosphate -> Myo-Inositol + Phosphate | cytosol | 3.1.3.25 | NRG857_12605 | -
Undecaprenyl-diphosphatase | H2O + Undecaprenyl diphosphate -> H+ + Phosphate + Undecaprenyl phosphate | cytosol | - | NRG857_03785 or NRG857_06570 or NRG857_15225 | -
Undecaprenyl phosphate 4-amino-4-deoxy L-arabinose synthase | Undecaprenyl phosphate + Uridine 5''-diphospho-{beta}-4-deoxy-4-amino-L-arabinose -> Undecaprenyl phosphate-4-amino-4-deoxy-L-arabinose + UDP | cytosol | - | NRG857_11430 | -
Undecaprenyl-diphosphatase (periplasm) | H2O + Undecaprenyl diphosphate -> H+ + Phosphate + Undecaprenyl phosphate | periplasm | - | NRG857_06570 or NRG857_15225 or NRG857_03785 | -
GDP-4-dehydro-6-deoxy-D-mannose epimerase | GDP-4-dehydro-6-deoxy-D-mannose -> GDP-4-oxo-L-fucose | cytosol | 5 | NRG857_10435 | -
GDP-4-oxo-L-fucose reductase | GDP-4-oxo-L-fucose + H+ + NADPH -> GDP-L-fucose + NADP+ | cytosol | 1.1.1.271 | NRG857_10435 | -
GDP-mannose mannosyl hydrolase | GDP-D-mannose + H2O -> GDP + H+ + D-Mannose | cytosol | - | NRG857_10430 | -
GDP-mannose phyrophosphatase | GDP-D-mannose + H2O -> GMP + 2 H+ + D-Mannose 1-phosphate | cytosol | 3.6.1.-, 3.6.1.21 | NRG857_12310 | -
Mannose-1-phosphate guanylyltransferase (GDP) | GDP + H+ + D-Mannose 1-phosphate -> GDP-D-mannose + Phosphate | cytosol | 2.7.7.22 | NRG857_10420 | -
GDP-D-mannose dehydratase | GDP-D-mannose -> GDP-4-dehydro-6-deoxy-D-mannose + H2O | cytosol | 4.2.1.47 | NRG857_10440 | -